Key molecular pathways inducing ferroptosis
Glucolipid metabolic disorders and ferroptosis in diabetic ulcers: pathogenic crossroads and therapeutic opportunities. Zaiying Yeerbao, et al. Front Endocrinol (Lausanne). 2026 Jan 28;17(NA). PMC12890650, F1

Key molecular pathways inducing ferroptosis. The graphic illustrates the core mechanisms that drive ferroptosis initiation, primarily involving iron overload and lipid peroxidation. (A) Iron metabolism dysregulation: Cellular iron uptake via transferrin receptor 1 (TFR1) and subsequent reduction lead to an expanded labile iron pool (LIP). Excess Fe2+ fuels the Fenton reaction, generating reactive oxygen species (ROS) that initiate lipid peroxidation. (B) Ferritinophagy: NCOA4-mediated autophagic degradation of ferritin releases stored iron, further amplifying the LIP and cellular susceptibility to ferroptosis. The accumulation of lipid peroxides on cellular membranes, particularly those rich in phosphatidylethanolamine (PE) esterified with polyunsaturated fatty acids (PUFAs) by ACSL4 and LPCAT3, culminates in membrane damage and ferroptotic cell death

Candidate Homo sapiens genes, from OCR of the figure and alias matching: SLC39A14, TF, NCOA4, STEAP3
